Protein: Mafa (MAF bZIP transcription factor A)
Species: Mus musculus
Database: PhosphoSitePlus regulatory sites
Protein type: DNA-binding; Oncoprotein; Transcription factor; Tumor suppressor
UniProt: Q8CF90

Modified sites with a known effect (7):
- S14 phosphorylation: MGAELPSsPLAIEYV | function: molecular association, regulation | protein binding: MAFA (induced) | other binding: DNA (effect not reported) | PMID 20208071
- K32 sumoylation: DLMKFEVkKEPPEAE | process: cell growth, inhibited; transcription, inhibited | PMID 20718938
- S49 phosphorylation: CHRLPPGsLSSTPLS | function: protein degradation; molecular association, regulation | process: transcription, inhibited | protein binding: MAFA (induced); PSME3 (induced) | other binding: DNA (effect not reported) | PMID 20208071; 21646385
- T53 phosphorylation: PPGSLSStPLSTPCS | function: protein degradation; molecular association, regulation | process: transcription, inhibited | protein binding: MAFA (induced); PSME3 (induced) | other binding: DNA (effect not reported) | PMID 20208071; 21646385
- T57 phosphorylation: LSSTPLStPCSSVPS | function: protein degradation; molecular association, regulation | process: transcription, inhibited | protein binding: MAFA (induced); PSME3 (induced) | other binding: DNA (effect not reported) | PMID 20208071; 21646385
- S61 phosphorylation: PLSTPCSsVPSSPSF | function: protein degradation; molecular association, regulation | process: transcription, inhibited | protein binding: MAFA (induced); PSME3 (induced) | other binding: DNA (effect not reported) | PMID 20208071; 21646385
- S65 phosphorylation: PCSSVPSsPSFCAPS | function: protein degradation; molecular association, regulation; ubiquitination; phosphorylation | process: transcription, induced; transcription, inhibited | protein binding: MAFA (induced); PSME3 (induced) | other binding: DNA (effect not reported) | PMID 19004825; 20208071; 21646385; 34644565
